Pathway figure: Mechanism of pathogenesis of autoimmune disease, rheumatoid arthritis (RA)
Paper: A panoramic spectrum of complex interplay between the immune system and IL-32 during pathogenesis of various systemic infections and inflammation. Babar Khawar, et al. Eur J Med Res. 2015;20(1):7. PMC4322809, F2
Automatic matches of the figure's words to Homo sapiens gene names (unchecked): IL1B, TNF, CXCL8, IL32

Caption: Mechanism of pathogenesis of autoimmune disease, rheumatoid arthritis (RA). In a classical pathway, pro-inflammatory cytokines TNF-α induce expression of IL-32, which leads not only to progression of disease but may cause injury.
